Caption: a Proposed reaction pathway. b Control experiment.
Paper: Metal-free oxidative cross-coupling enabled practical synthesis of atropisomeric QUINOL and its derivatives. Peng-Ying Jiang, et al. Nat Commun. 2021;12:2384. PMC8062545, F7
Pathway figure: Proposed reaction mechanism and control experiment
